Caption: In the presence of the synthetic Smo agonist SAG or in cancers expressing a constitutively active Smo protein, Gli is predominantly regulated by Smo found in an extraciliary compartment. On the other hand, Hh-induced Smo activation in the primary cilium may be dependent upon Smo interaction with an endogenous small molecule.
Paper: The Hedgehog pathway effector Smoothened exhibits signaling competency in the absence of ciliary accumulation. Chih-Wei Fan, et al. Chem Biol. ;21(12):1680-1689. PMC4272670, F6
Pathway figure: The Hedgehog pathway effector Smoothened exhibits signaling competency in the absence of ciliary accumulation
